Pathway figure: Proposed pathway for activation/proliferation of alloantigen-specific nTreg and comparison with the non-antigen driven proliferation of nTreg that do not have a TCR specific for the antigen
Paper: Interleukin-12 (IL-12p70) Promotes Induction of Highly Potent Th1-Like CD4+CD25+ T Regulatory Cells That Inhibit Allograft Rejection in Unmodified Recipients. Nirupama Darshan Verma, et al. Front Immunol. 2014;5:190. PMC4023029, F7
Text mining of the figure suggests these Homo sapiens genes: IL12RB2, CD4, FOXP3, IL5RA

Caption: Proposed pathway for activation/proliferation of alloantigen-specific nTreg and comparison with the non-antigen driven proliferation of nTreg that do not have a TCR specific for the antigen. rIL-2, without antigen, induced proliferation of nTreg, which retain the characteristics of nTreg. In presence of antigen and rIL-2, nTreg with TCR for the stimulating antigen are first induced to express a Ts1 phenotype, including expression of ifngr, il-12rβ2, foxp3, and il-5. Stimulation of these Ts1 cells with alloantigen and rIL-12p70 in the absence of rIL-2, induced Th1-like Treg that retain the Ts1 phenotype, but in addition express t-bet and ifn-γ and no il-2. These have enhanced capacity to suppress in vitro and in vivo at lower ratios to effector CD4+ T cells, than nTreg (1:100 vs. 1:1) and Ts1 [1:100 vs. 1:10 ()]. Thus, inflammatory Th1 cytokines drive induction of alloantigen-specific Treg; the first step is induction of alloantigen-specific Ts1 cells by the early Th1 cytokine IL-2; the second step is induced by rIL-12p70 only after IL-2 production wanes. rIL-12p70 induces Th1-like Treg that express both t-bet and foxp3 as well as ifn-γ, ifngr, and il-5. Adapted from Figure in Hall et al. ().
